Organism: Rattus norvegicus
Assembly: Heterodimer

Components:
Cdk2 (Cyclin-dependent kinase 2, UniProt Q63699), 1 copy
Ccna1 (Cyclin-A1, UniProt Q6AY13), 1 copy

Evidence: biological system reconstruction evidence based on homology evidence used in manual assertion (ECO:0005610)

Complex: Cyclin A1-CDK2 complex
Complex Portal accession: CPX-2067

Essential for spermatogenesis, essential for passage of spermatocytes into meiosis I. Overexpression enhances S phase entry consistent with an oncogenic function. Complex formation enables substrate binding to the kinase, leads to a rearrangement of the catalytic site and exposes Thr-160 of CDK2 for phosphorylation and subsequent activation.

Gene Ontology: cyclin A1-CDK2 complex (GO:0097123); spermatogenesis (GO:0007283); regulation of meiotic cell cycle (GO:0051445)